Bordbar2011_TissueSpecific-Adipocyte_MetabolicNetwork (BioModels MODEL1111070000): Cysteine Metabolism
Organism: Homo sapiens
7 reactions and 8 genes.

1. alphaketobutyrate dehydrogenase (mitochondrial) (AKBDHm)
   2-Oxobutanoate + Coenzyme A + Nicotinamide adenine dinucleotide -> CO2 + Nicotinamide adenine dinucleotide - reduced + Propanoyl-CoA (C3:0CoA)  (mitochondrion)

2. cystathionine b-synthase (CYSTS), EC 4.2.1.22
   L-Homocysteine + L-Serine -> L-Cystathionine + H2O  (cytoplasm)
   Genes: NM_000071.1

3. cystathionine g-lyase (CYSTGL), EC 4.4.1.1
   L-Cystathionine + H2O -> 2-Oxobutanoate + L-Cysteine + Ammonium  (cytoplasm)
   Genes: NM_001902.4 or NM_153742.3

4. cysteine dioxygenase (CDO)
   L-Cysteine + O2 -> 3-Sulfino-L-alanine  (cytoplasm)
   Genes: NM_001801.2

5. glutathione oxidoreductase (GTHO)
   Oxidized glutathione + H+ + Nicotinamide adenine dinucleotide phosphate - reduced -> 2 Reduced glutathione + Nicotinamide adenine dinucleotide phosphate  (cytoplasm)
   Genes: NM_000637.2

6. non-enzymatic reaction (SPYR)
   H2O + 3-Sulfinylpyruvate -> 2 H+ + Pyruvate + Sulfite  (cytoplasm)

7. 3-mercaptopyruvate sulfurtransferase (MCPST), EC 2.8.1.2
   Mercaptopyruvate + Sulfite -> Pyruvate + Thiosulfate  (cytoplasm)
   Genes: NM_001013440.1 or NM_001013436.1 or NM_021126.4

Genes: NM_001801.2, NM_001902.4, NM_153742.3, NM_000071.1, NM_000637.2, NM_001013440.1, NM_001013436.1, NM_021126.4